Reaction: NAD+ + 3-(3,4-Dihydroxyphenyl)lactate <-> NADH + H+ + 3-(3,4-Dihydroxyphenyl)pyruvate (SABIO-RK)